The Green Sulfur Bacterial Photosynthetic Reaction Center Apparatus (GSB-PRC) Family (TC 3.E.4)
============================================================

Transporter Classification Database family. Class 3: Primary Active Transporters; subclass 3.E: Light absorption-driven transporters.

The Green Sulfur Bacterial Photosynthetic Reaction Center Apparatus (GSB-PRC) Family The cryo-EM structure of the whole photosynthetic reaction center (RC) apparatus from the green sulfur bacterium Chlorobaculum tepidum has been solved at 2.5 Å resolutiion (Xie et al. 2023). In green sulfur bacteria, light is absorbed primarily by the chlorosomes, and its energy is transferred via the Fenna- Matthews-Olson (FMO) proteins to a homodimeric reaction center (RC). Xie et al. 2023 reported the cryoEM structure of the intact FMO-RC apparatus from C. tepidum. The FMO-RC apparatus presents an asymmetric architecture and contains two FMO trimers that show different interaction patterns with the RC core. The two permanently bound transmembrane subunits PscC, which donate electrons to the special pair, interact only with the two large PscA subunits. This structure, with 7 dissimilar subunits, reveals the transfer of energy from antenna to the electron transport chain of this RC and the transfer of electrons from reduced sulfur compounds to the special pair (Xie et al. 2023).